Reaction: Beta-1,2,3,4,5,6-hexachlorocyclohexane <-> 2 Cl- + Delta-3,4,5,6-tetrachlorocyclohexene (SABIO-RK)
Pathways: Chlorocyclohexane and chlorobenzene degradation; Microbial metabolism in diverse environments
KEGG Reaction: R05533